Reaction: a 3-oxo-C85-cis-methoxy-mycolate-[pks13] (MNXM10089) + CO2 (MNXM13) + CoA (MNXM727276) + AMP (MNXM728294) = a cis-methoxy-C59-meroacyl-adenylate (MNXM11196) + 2-carboxyhexacosanoyl-CoA (MNXM5459) + RH (MNXM730255)
Not balanced or not checked.
Compounds:
- a 3-oxo-C85-cis-methoxy-mycolate-[pks13] (MNXM10089; metacycM:3-oxo-C85-cis-methoxy-mycolate-pks13), C85H165O3*, charge 0, SMILES [*]C(=O)C(CCCCCCCCCCCCCCCCCCCCCCCCCC)C(=O)CCCCCCCCCCCCCCCC1CC1CCCCCCCCCCCCCCCCC(OC)C(C)CCCCCCCCCCCCCCCCCC
- CO2 (MNXM13; chebi:16526), CO2, charge 0, SMILES O=C=O
- CoA (MNXM727276; chebi:57287), C21H32N7O16P3S, charge -4, SMILES CC(C)(COP(=O)([O-])OP(=O)([O-])OC[C@H]1O[C@@H](N2C=NC3=C2N=CN=C3N)[C@H](O)[C@@H]1OP(=O)([O-])[O-])[C@@H](O)C(=O)NCCC(=O)NCCS
- AMP (MNXM728294; chebi:456215), C10H12N5O7P, charge -2, SMILES NC1=NC=NC2=C1N=CN2[C@@H]1O[C@H](COP(=O)([O-])[O-])[C@@H](O)[C@H]1O
- a cis-methoxy-C59-meroacyl-adenylate (MNXM11196; metacycM:CPD1G-204), C69H127N5O9P, charge -1, SMILES CCCCCCCCCCCCCCCCCCC(C)C(CCCCCCCCCCCCCCCCC1CC1CCCCCCCCCCCCCCCCCC(=O)OP(=O)([O-])OC[C@H]1O[C@@H](N2C=NC3=C(N)N=CN=C32)[C@H](O)[C@@H]1O)OC
- 2-carboxyhexacosanoyl-CoA (MNXM5459; chebi:83578), C48H81N7O19P3S, charge -5, SMILES CCCCCCCCCCCCCCCCCCCCCCCCC(C(=O)[O-])C(=O)SCCNC(=O)CCNC(=O)[C@H](O)C(C)(C)COP(=O)([O-])OP(=O)([O-])OC[C@H]1O[C@@H](N2C=NC3=C2N=CN=C3N)[C@H](O)[C@@H]1OP(=O)([O-])[O-]
- RH (MNXM730255; seedM:cpd11855), *, charge 0, SMILES [*]

The same reaction in each source database:
- ModelSEED: RH + CPD1G-204 + 2-carboxyl-cerotoyl-CoA = CoA + CO2 + AMP + 3-oxo-C85-cis-methoxy-mycolate-pks13

Names: cis-methoxy-meroacyl-AMP transferase

Source identifiers: ModelSEED rxn40798
MetaNetX MNXR183673
